Organism: Marinomonas sp. (strain MWYL1)

Sub-pathway: L-glutamate 5-semialdehyde from L-glutamate
Step 1 of 2: Glutamate 5-kinase, gene proB (Mmwyl1_4235), UniProt A6W351, EC 2.7.2.11
  L-glutamate + ATP = L-glutamyl 5-phosphate + ADP [RHEA:14877]
  Location: Cytoplasm
  Evidence for the pathway: by sequence model
Step 2 of 2: Gamma-glutamyl phosphate reductase, gene proA (Mmwyl1_2852), UniProt A6VZ85, EC 1.2.1.41
  L-glutamate 5-semialdehyde + phosphate + NADP(+) = L-glutamyl 5-phosphate + NADPH + H(+) [RHEA:19541]
  Location: Cytoplasm
  Evidence for the pathway: by sequence model

Pathway: L-proline biosynthesis (amino-acid biosynthesis) in Marinomonas sp. (strain MWYL1).
